Ligand: glycyrrhizin
Type: natural product

Targets:
OATP1B1 [SLCO1B1] (inhibitor, inhibition, non-selective; human)
OATP1B3 [SLCO1B3] (inhibitor, inhibition, non-selective; human)